Organism: Saccharomyces cerevisiae S288C
Source: CYC2008 curated catalogue

Subunits:
END3
PAN1
SLA1

Method: Two-hybrid,Affinity Capture-Western
References: PMID 10594004

Complex: actin cytoskeleton-regulatory complex, Pan1p/Sla1p/End3p complex